Glycolysis in Escherichia coli (strain ATCC 8739 / DSM 1576 / NBRC 3972 / NCIMB 8545 / WDCM 00012 / Crooks)

Class: Carbohydrate degradation

Sub-pathway: D-glyceraldehyde 3-phosphate and glycerone phosphate from D-glucose
Step 2 of 4: Glucose-6-phosphate isomerase, gene pgi (EcolC_4005), UniProt B1IUM7, EC 5.3.1.9
  alpha-D-glucose 6-phosphate = beta-D-fructose 6-phosphate [RHEA:11816]
  Location: Cytoplasm
  Evidence for the pathway: by sequence model
Step 3 of 4: ATP-dependent 6-phosphofructokinase isozyme 1, gene pfkA (EcolC_4102), UniProt B1IVG3, EC 2.7.1.11
  beta-D-fructose 6-phosphate + ATP = beta-D-fructose 1,6-bisphosphate + ADP + H(+) [RHEA:16109]
  Cofactors: Mg(2+)
  Regulation: Allosterically activated by ADP and other diphosphonucleosides, and allosterically inhibited by phosphoenolpyruvate.
  Location: Cytoplasm
  Evidence for the pathway: by sequence model

Sub-pathway: D-glyceraldehyde 3-phosphate from glycerone phosphate
Step 1 of 1: Triosephosphate isomerase, gene tpiA (EcolC_4099), UniProt B1IVG0, EC 5.3.1.1
  D-glyceraldehyde 3-phosphate = dihydroxyacetone phosphate [RHEA:18585]
  Location: Cytoplasm
  Function: Involved in the gluconeogenesis. Catalyzes stereospecifically the conversion of dihydroxyacetone phosphate (DHAP) to D-glyceraldehyde-3-phosphate (G3P).
  Evidence for the pathway: by sequence model

Sub-pathway: pyruvate from D-glyceraldehyde 3-phosphate
Step 2 of 5: Phosphoglycerate kinase, gene pgk (EcolC_0784), UniProt B1IT77, EC 2.7.2.3
  (2R)-3-phosphoglycerate + ATP = (2R)-3-phospho-glyceroyl phosphate + ADP [RHEA:14801]
  Location: Cytoplasm
  Evidence for the pathway: by sequence model
Step 3 of 5: 2,3-bisphosphoglycerate-dependent phosphoglycerate mutase, gene gpmA (EcolC_2907), UniProt B1IXY1, EC 5.4.2.11
  (2R)-2-phosphoglycerate = (2R)-3-phosphoglycerate [RHEA:15901]
  Evidence for the pathway: by sequence model
Step 3 of 5: Probable phosphoglycerate mutase GpmB, gene gpmB (EcolC_3661), UniProt B1IS24, EC 5.4.2.-
  (2R)-2-phosphoglycerate = (2R)-3-phosphoglycerate [RHEA:15901]
  Evidence for the pathway: by sequence model
Step 3 of 5: 2,3-bisphosphoglycerate-independent phosphoglycerate mutase, gene gpmI (EcolC_0096), UniProt B1IZH8, EC 5.4.2.12
  (2R)-2-phosphoglycerate = (2R)-3-phosphoglycerate [RHEA:15901]
  Cofactors: Mn(2+)
  Function: Catalyzes the interconversion of 2-phosphoglycerate and 3-phosphoglycerate.
  Evidence for the pathway: by sequence model
Step 4 of 5: Enolase, gene eno (EcolC_0933), UniProt B1IU62, EC 4.2.1.11
  (2R)-2-phosphoglycerate = phosphoenolpyruvate + H2O [RHEA:10164]
  Cofactors: Mg(2+)
  Location: Cytoplasm. Secreted. Cell surface
  Function: Catalyzes the reversible conversion of 2-phosphoglycerate (2-PG) into phosphoenolpyruvate (PEP). It is essential for the degradation of carbohydrates via glycolysis.
  Evidence for the pathway: by sequence model
